Reaction: H+ + NADPH + 3-Methylbenzaldehyde <-> NADP+ + 3-Methylbenzyl alcohol (SABIO-RK)